A KEGG ortholog group

## Pathways
  ABC transporters (map02010)

## Functional classification
  KEGG Orthology (KO) > Brite Hierarchies > Protein families: signaling and cellular processes > Transporters
  Transporters > ABC transporters, eukaryotic type > ABCB (MDR/TAP) subfamily > ABCB2, 3, 8, 9, 10 subgroups

The ortholog described above: ATP-binding cassette, subfamily B (MDR/TAP), member 8
KEGG ortholog K05655
Symbol: ABCB8

## Genes in model organisms
  Homo sapiens (human): ABCB8
  Mus musculus (house mouse): Abcb8
  Drosophila melanogaster (fruit fly): CG1824
  Caenorhabditis elegans (nematode): haf-6
  Rattus norvegicus (rat): Abcb8
  Danio rerio (zebrafish): abcb8

## Cross-references
  TC: 3.A.1.201

## References
  Hogue DL et al. Identification and characterization of a mammalian mitochondrial ATP-binding cassette membrane protein. J Mol Biol 285:379-89 (1999) PMID:9878413
